chrna2a (ZFIN:ZDB-GENE-040108-2)
Organism: Danio rerio
Type: Gene Ontology causal activity model

Annotated activities:
- chrna2a acts causally upstream of or within response to nicotine [mutant phenotype: PMID 24738729]
- chrna2a acts causally upstream of or within behavioral response to nicotine [mutant phenotype: PMID 24738729]
Other statements:
- chrna2a (contributes to acetylcholine receptor activity) [direct assay: PMID 22580045]
- chrna2a (part of acetylcholine-gated channel complex) [direct assay: PMID 22580045]